Subunit: PIKFYVE
Organism: Homo sapiens

Complexes listed under this subunit:
- PIKFYVE x2 [PDB; PDB:7k2v]
- ArPIKfyve-Sac3-Sph1 complex: FIG4, PIKFYVE, SNCAIP [CORUM; PMID 26405034]